Organism: Pseudomonas aeruginosa PAO1
Location: Outer Membrane Vesicle
General function: transport, L-arginine transport, ornithine transport, L-arginine import into cell, L-ornithine import into cell
Specific function: transporter activity

Gene Ontology
Component: extracellular space
Function: transporter activity
Process: transport; L-arginine transport; ornithine transport; L-arginine import into cell; L-ornithine import into cell

Protein: arginine/ornithine binding protein AotJ (aotJ, PA0888)